3-(2,4-dioxopentyl)-3,6,8,9-tetrahydroxy-1-oxo-1,2,3,4-tetrahydroanthracene-2-carboxyl-[ACP] (cpd43050) in ModelSEED biochemistry

Formed in:
- Acetyl-CoA + 9 H+ + 9 Malonyl-CoA + ACP <=> 2 H2O + 10 CoA + 9 CO2 + 3-(2,4-dioxopentyl)-3,6,8,9-tetrahydroxy-1-oxo-1,2,3,4-tetrahydroanthracene-2-carboxyl-[ACP] (rxn55600)
Consumed in:
- NADPH + O2 + H+ + 3-(2,4-dioxopentyl)-3,6,8,9-tetrahydroxy-1-oxo-1,2,3,4-tetrahydroanthracene-2-carboxyl-[ACP] <=> H2O + NADP + 3-(2,4-dioxopentyl)-2,3,6,8,9-pentahydroxy-1-oxo-1,2,3,4-tetrahydroanthracene-2-carboxyl-[ACP] (rxn55601)